Hepatitis B virus immune tolerance mechanism
Antiviral therapy for hepatitis B virus infection is beneficial for the prognosis hepatocellular carcinoma. Hui Wan, et al. World J Gastrointest Oncol. 2025 Jan 15;17(1). PMC11664622, F1

Hepatitis B virus immune tolerance mechanism. In hepatocyte, hepatitis B virus (HBV) inhibits toll-like receptors mediated interferon (IFN)-α/β production by blocking the activation of interferon regulatory factor 3 HBV interferes with the retinoic acid-inducible gene-I (RIG-I) signaling pathway in hepatocyte and inhibits the production of IFN-α/β by disrupting the interaction between mitochondrial antiviral-signaling protein and RIG-I. HBV affects the activation of natural killer (NK) cells by inhibiting the production of interleukin (IL)-18 by macrophages. HBV promotes the generation of Tregs, which release IL-10 and transforming growth factor β to increase the expression of surface inhibitory receptors on NK cells and CD8 + T cells, thereby reducing IFN and tumor necrosis factor-α release. The expression of immune checkpoints on the surface of CD8 + T cells increases, leading to T cell exhaustion, resulting in immune tolerance of HBV. IL: Interleukin; HBV: Hepatitis B virus; NK: Natural killer; IFN: Interferon; NKG2A: Natural killer group 2A; NKG2D: Natural killer group 2D; Tim-3: T-cell immunoglobulin and mucin domain-containing protein 3; DC: Dendritic cell; CD: Cluster of differentiation; PD-1: Programmed death-1; CTLA4: Cytotoxic T lymphocyte-associated protein 4; TGF: Transforming growth factor; PD-L1: Programmed cell death 1 ligand 1; TNF: Tumor necrosis factor; TLR: Toll-like receptors; IRF-3: Interferon regulatory factor 3; IPS-1: Interferon-β promoter stimulator 1; RIG-I: Retinoic acid-inducible gene-I

Text mining of the figure suggests these Homo sapiens genes: CTLA4, IRF3, IFNR, TNF
